ZNF679 (zinc finger protein 679)
Signalling relations curated in SPIKE. Organism: Homo sapiens.

Interacts with: MDFI (IP) [PMID 16189514, 16713569]